Organism: Homo sapiens

Regulation collected from pathway and interaction resources:
1. NFKB1+RELA complex activates [this gene product] [SIGNOR; PMID 9660950]
2. RELA (Transcription factor p65) activates [this gene product] [SIGNOR; PMID 9660950]
3. Signalling regulators without a cited paper, each activates [this gene product]: RPS6KA2 [Wang]
4. AR (Androgen receptor) regulates transcription of [this gene product] [HTRIdb; PMID 20610535]
5. Binding partners, no direction known: CREBBP [CancerCellMap, HPRD, NetPath, Wang; PMID 10722728]; ELK3 [Cui2007, Wang]; EP300 [CancerCellMap, HINT, HPRD, NetPath, Wang; PMID 10722728, 33961781]; FZD2 [Cui2007, Wang]; GRB10 [Cui2007, Wang]; HSPA8 [CancerCellMap, Cui2007, HPRD, NetPath, Wang; PMID 10722728]; KIT [Cui2007, Wang]; PIAS2 [Cui2007, Wang]; PIK3R2 [Cui2007, Wang]; PTPN6 [Cui2007, Wang]; SH3KBP1 [Cui2007, Wang]; SHC1 [Cui2007, Wang]; TCF7L2 [Cui2007, Wang]

Intercellular roles and location: intracellular
NetPath pathways: Transforming growth factor beta (TGF-beta) receptor

Target: CITED1
Identifier: Q99966
Protein name: Cbp/p300-interacting transactivator 1